Causal activity model. Organism: Homo sapiens.

1. activity of PGLS [mutant phenotype: PMID 31586547]
   is causally upstream of or within pentose-phosphate shunt, oxidative branch [mutant phenotype: PMID 31586547]
2. 6-phosphogluconolactonase activity, enabled by PGLS [direct assay: PMID 11457850]

Gene products: PGLS

Model: PGLS (HGNC:8903)